1,3,4,6-Tetrachloro-1,4-cyclohexadiene (cpd04001) in ModelSEED biochemistry

formula C6H4Cl4, charge 0, mass 216.0; SMILES ClC1=C[C@@H](Cl)C(Cl)=C[C@H]1Cl; InChIKey HKAJKOBDBFGGIU-AWFVSMACSA-N

Synonyms: (3R,6R)-1,3,4,6-tetrachlorocyclohexa-1,4-diene; 1,3(R),4,6(R)-Tetrachloro-1,4-cyclohexadiene; 1,4-TCDN

KEGG C06597; MetaCyc CPD-15; ChEBI 18904

Formed in:
- gamma-Pentachlorocyclohexene <=> H+ + Cl- + 1,3,4,6-Tetrachloro-1,4-cyclohexadiene (rxn03688, EC 4.5.1.-)
- H+ + Cl- + Trichlorobenzene A <=> 1,3,4,6-Tetrachloro-1,4-cyclohexadiene (rxn03779)
Consumed in:
- H2O + 1,3,4,6-Tetrachloro-1,4-cyclohexadiene <=> H+ + Cl- + 2,4,5-Trichloro-2,5-cyclohexadiene-1-ol (rxn03670, EC 3.8.1.5)
- 2 H2O + 1,3,4,6-Tetrachloro-1,4-cyclohexadiene <=> 2 H+ + 2 Cl- + 2,5-Dichloro-2,5-cyclohexadiene-1,4-diol (rxn48721)